Organism: Homo sapiens

Regulation collected from pathway and interaction resources:
- FOXP3 (Forkhead box protein P3) regulates transcription of [this gene product] [HTRIdb; PMID 20554955]
- Binding partners, no direction known: BCL3 [HPRD, Lit-BM-17; PMID 12730195]; TOLLIP [SPIKE; PMID 20936779]

Intercellular roles and location: intracellular

Target: N4BP2
Identifier: Q86UW6
Protein name: NEDD4-binding protein 2